A KEGG ortholog group

## Pathways
* Thermogenesis (map04714)

## Diseases
* Charcot-Marie-Tooth disease (H00264)
* Cytochrome c oxidase (COX) deficiency (H01368)

## Functional classification
* KEGG Orthology (KO) > Brite Hierarchies > Protein families: genetic information processing > Mitochondrial biogenesis
* KEGG Orthology (KO) > Brite Hierarchies > Protein families: signaling and cellular processes > Transporters
* Mitochondrial biogenesis > Mitochondrial quality control factors > Mitochondrial respiratory chain complex assembly factors > Complex-IV assembly factors
* Transporters > Other transporters > Electrochemical potential-driven transporters

The ortholog described above: mitochondrial inner membrane protein COX18
KEGG ortholog K17797
Symbol: COX18

## Genes in model organisms
* Homo sapiens (human): COX18
* Mus musculus (house mouse): Cox18
* Drosophila melanogaster (fruit fly): CG4942
* Caenorhabditis elegans (nematode): cox-18
* Saccharomyces cerevisiae (budding yeast): COX18
* Rattus norvegicus (rat): Cox18
* Danio rerio (zebrafish): cox18
* Schizosaccharomyces pombe (fission yeast): cox18

## Cross-references
* COG: COG0706
* GO: 0032977
* TC: 2.A.9.1 2.A.9.4

## References
* Saracco SA and Fox TD. Cox18p is required for export of the mitochondrially encoded Saccharomyces cerevisiae Cox2p C-tail and interacts with Pnt1p and Mss2p in the inner membrane. Mol Biol Cell 13:1122-31 (2002) doi:10.1091/mbc.01-12-0580
* Sacconi S et al. hCOX18 and hCOX19: two human genes involved in cytochrome c oxidase assembly. Biochem Biophys Res Commun 337:832-9 (2005) doi:10.1016/j.bbrc.2005.09.127
